# Histamine
Organism: Homo sapiens

Receptors in cell-cell communication lists:
- HRH1 (Histamine H1 receptor): listed by MEBOCOST, MetaLinksDB; metabolite receptor; metabolite activation; metabolite binding; score 994; PMID 9512916
- HRH2 (Histamine H2 receptor): listed by MEBOCOST, MetaLinksDB; metabolite receptor; metabolite activation; metabolite binding; score 997; PMID 9792230
- HRH3 (Histamine H3 receptor): listed by MEBOCOST, MetaLinksDB; metabolite receptor; metabolite activation; metabolite binding; score 999; PMID 8960873
- HRH4 (Histamine H4 receptor): listed by MEBOCOST, MetaLinksDB; metabolite receptor; metabolite activation; metabolite binding; score 999; PMID 30414378
- ACKR3 (Atypical chemokine receptor 3): listed by MetaLinksDB; metabolite binding; score 935; metabolite activation
- ADORA1 (Adenosine receptor A1): listed by MetaLinksDB; metabolite binding; score 941; metabolite activation
- ADORA2A (Adenosine receptor A2a): listed by MetaLinksDB; metabolite binding; score 935; metabolite activation
- ADORA2B (Adenosine receptor A2b): listed by MetaLinksDB; metabolite binding; score 935; metabolite activation
- ADRA1A (Alpha-1A adrenergic receptor): listed by MetaLinksDB; metabolite binding; score 935; metabolite activation
- ADRA1B (Alpha-1B adrenergic receptor): listed by MetaLinksDB; metabolite binding; score 935; metabolite activation
- ADRA1D (Alpha-1D adrenergic receptor): listed by MetaLinksDB; metabolite binding; score 935; metabolite activation
- ADRA2A (Alpha-2A adrenergic receptor): listed by MetaLinksDB; metabolite binding; score 944; metabolite activation
- ADRA2C (Alpha-2C adrenergic receptor): listed by MetaLinksDB; metabolite binding; score 944; metabolite activation
- ADRB1 (Beta-1 adrenergic receptor): listed by MetaLinksDB; metabolite binding; score 962; metabolite activation
- ADRB2 (Beta-2 adrenergic receptor): listed by MetaLinksDB; metabolite binding; score 974; metabolite activation
- ADRB3 (Beta-3 adrenergic receptor): listed by MetaLinksDB; metabolite binding; score 954; metabolite activation
- AGTR1 (Type-1 angiotensin II receptor): listed by MetaLinksDB; metabolite binding; score 935; metabolite activation
- AGTR2 (Type-2 angiotensin II receptor): listed by MetaLinksDB; metabolite binding; score 935; metabolite activation
- APLNR (Apelin receptor): listed by MetaLinksDB; metabolite binding; score 935; metabolite activation
- AVPR1A (Vasopressin V1a receptor): listed by MetaLinksDB; metabolite binding; score 935; metabolite activation
- AVPR1B (Vasopressin V1b receptor): listed by MetaLinksDB; metabolite binding; score 374; metabolite activation
- AVPR2 (Vasopressin V2 receptor): listed by MetaLinksDB; metabolite binding; score 935; metabolite activation
- BDKRB1 (B1 bradykinin receptor): listed by MetaLinksDB; metabolite binding; score 954; metabolite activation
- BRS3 (Bombesin receptor subtype-3): listed by MetaLinksDB; metabolite binding; score 374; metabolite activation
- CCKAR (Cholecystokinin receptor type A): listed by MetaLinksDB; metabolite binding; score 942; metabolite activation
- CCKBR (Gastrin/cholecystokinin type B receptor): listed by MetaLinksDB; metabolite binding; score 955; metabolite activation
- CCR1 (C-C chemokine receptor type 1): listed by MetaLinksDB; metabolite binding; score 941; metabolite activation
- CCR3 (C-C chemokine receptor type 3): listed by MetaLinksDB; metabolite binding; score 952; metabolite activation
- CCR4 (C-C chemokine receptor type 4): listed by MetaLinksDB; metabolite binding; score 935; metabolite activation
- CCR5 (C-C chemokine receptor type 5): listed by MetaLinksDB; metabolite binding; score 941; metabolite activation
- CCR9 (C-C chemokine receptor type 9): listed by MetaLinksDB; metabolite binding; score 935; metabolite activation
- CNR1 (Cannabinoid receptor 1): listed by MetaLinksDB; metabolite binding; score 942; metabolite activation
- CNR2 (Cannabinoid receptor 2): listed by MetaLinksDB; metabolite binding; score 935; metabolite activation
- CXCR4 (C-X-C chemokine receptor type 4): listed by MetaLinksDB; metabolite binding; score 941; metabolite activation
- CXCR6 (C-X-C chemokine receptor type 6): listed by MetaLinksDB; metabolite binding; score 935; metabolite activation
- DRD2 (Dopamine receptor D2): listed by MetaLinksDB; metabolite binding; score 942; metabolite activation
- DRD3 (Dopamine receptor D3): listed by MetaLinksDB; metabolite binding; score 935; metabolite activation
- DRD4 (Dopamine receptor D4): listed by MetaLinksDB; metabolite binding; score 935; metabolite activation
- DRD5 (Dopamine receptor D5): listed by MetaLinksDB; metabolite binding; score 935; metabolite activation
- EDNRA (Endothelin-1 receptor): listed by MetaLinksDB; metabolite binding; score 941; metabolite activation
- EDNRB (Endothelin receptor type B): listed by MetaLinksDB; metabolite binding; score 940; metabolite activation
- FFAR4 (Free fatty acid receptor 4): listed by MetaLinksDB; metabolite binding; score 374; metabolite activation
- GALR1 (Galanin receptor type 1): listed by MetaLinksDB; metabolite binding; score 935; metabolite activation
- GALR2 (Galanin receptor type 2): listed by MetaLinksDB; metabolite binding; score 935; metabolite activation
- GALR3 (Galanin receptor type 3): listed by MetaLinksDB; metabolite binding; score 935; metabolite activation
- GHSR (Growth hormone secretagogue receptor type 1): listed by MetaLinksDB; metabolite binding; score 935; metabolite activation
- GNRHR (Gonadotropin-releasing hormone receptor): listed by MetaLinksDB; metabolite binding; score 935; metabolite activation
- GPR119 (Glucose-dependent insulinotropic receptor): listed by MetaLinksDB; metabolite binding; score 374; metabolite activation
- GPR12 (G protein-coupled receptor 12): listed by MetaLinksDB; metabolite binding; score 374; metabolite activation
- GPR135 (G protein-coupled receptor 135): listed by MetaLinksDB; metabolite binding; score 374; metabolite activation
- GPR139 (Probable G protein-coupled receptor 139): listed by MetaLinksDB; metabolite binding; score 374; metabolite activation
- GPR142 (G protein-coupled receptor 142): listed by MetaLinksDB; metabolite binding; score 374; metabolite activation
- GPR148 (Probable G protein-coupled receptor 148): listed by MetaLinksDB; metabolite binding; score 374; metabolite activation
- GPR150 (Probable G protein-coupled receptor 150): listed by MetaLinksDB; metabolite binding; score 374; metabolite activation
- GPR151 (G protein-coupled receptor 151): listed by MetaLinksDB; metabolite binding; score 374; metabolite activation
- GPR173 (Probable G protein-coupled receptor 173): listed by MetaLinksDB; metabolite binding; score 374; metabolite activation
- GPR176 (G protein-coupled receptor 176): listed by MetaLinksDB; metabolite binding; score 374; metabolite activation
- GPR19 (Probable G protein-coupled receptor 19): listed by MetaLinksDB; metabolite binding; score 374; metabolite activation
- GPR22 (G protein-coupled receptor 22): listed by MetaLinksDB; metabolite binding; score 374; metabolite activation
- GPR26 (G protein-coupled receptor 26): listed by MetaLinksDB; metabolite binding; score 374; metabolite activation
- GPR27 (Probable G protein-coupled receptor 27): listed by MetaLinksDB; metabolite binding; score 374; metabolite activation
- GPR3 (G protein-coupled receptor 3): listed by MetaLinksDB; metabolite binding; score 374; metabolite activation
- GPR37 (Prosaposin receptor GPR37): listed by MetaLinksDB; metabolite binding; score 374; metabolite activation
- GPR37L1 (G protein-coupled receptor 37-like 1): listed by MetaLinksDB; metabolite binding; score 374; metabolite activation
- GPR39 (G protein-coupled receptor 39): listed by MetaLinksDB; metabolite binding; score 374; metabolite activation
- GPR45 (Probable G protein-coupled receptor 45): listed by MetaLinksDB; metabolite binding; score 374; metabolite activation
- GPR52 (G protein-coupled receptor 52): listed by MetaLinksDB; metabolite binding; score 374; metabolite activation
- GPR6 (G protein-coupled receptor 6): listed by MetaLinksDB; metabolite binding; score 374; metabolite activation
- GPR61 (G protein-coupled receptor 61): listed by MetaLinksDB; metabolite binding; score 511; metabolite activation
- GPR62 (G protein-coupled receptor 62): listed by MetaLinksDB; metabolite binding; score 511; metabolite activation
- GPR63 (Probable G protein-coupled receptor 63): listed by MetaLinksDB; metabolite binding; score 374; metabolite activation
- GPR65 (G protein-coupled receptor 65): listed by MetaLinksDB; metabolite binding; score 935; metabolite activation
- GPR78 (G protein-coupled receptor 78): listed by MetaLinksDB; metabolite binding; score 374; metabolite activation
- GPR83 (G protein-coupled receptor 83): listed by MetaLinksDB; metabolite binding; score 374; metabolite activation
- GPR84 (G protein-coupled receptor 84): listed by MetaLinksDB; metabolite binding; score 374; metabolite activation
- GPR85 (Probable G protein-coupled receptor 85): listed by MetaLinksDB; metabolite binding; score 374; metabolite activation
- GPR88 (G protein-coupled receptor 88): listed by MetaLinksDB; metabolite binding; score 374; metabolite activation
- GRPR (Gastrin-releasing peptide receptor): listed by MetaLinksDB; metabolite binding; score 950; metabolite activation
- HCRTR1 (Orexin/Hypocretin receptor type 1): listed by MetaLinksDB; metabolite binding; score 941; metabolite activation
- HCRTR2 (Orexin receptor type 2): listed by MetaLinksDB; metabolite binding; score 935; metabolite activation
- HTR1A (5-hydroxytryptamine receptor 1A): listed by MetaLinksDB; metabolite binding; score 951; metabolite activation
- HTR1B (5-hydroxytryptamine receptor 1B): listed by MetaLinksDB; metabolite binding; score 944; metabolite activation
- HTR1E (5-hydroxytryptamine receptor 1E): listed by MetaLinksDB; metabolite binding; score 935; metabolite activation
- HTR1F (5-hydroxytryptamine receptor 1F): listed by MetaLinksDB; metabolite binding; score 945; metabolite activation
- HTR2B (5-hydroxytryptamine receptor 2B): listed by MetaLinksDB; metabolite binding; score 943; metabolite activation
- HTR2C (5-hydroxytryptamine receptor 2C): listed by MetaLinksDB; metabolite binding; score 947; metabolite activation
- HTR4 (5-hydroxytryptamine receptor 4): listed by MetaLinksDB; metabolite binding; score 944; metabolite activation
- HTR5A (5-hydroxytryptamine receptor 5A): listed by MetaLinksDB; metabolite binding; score 935; metabolite activation
- HTR6 (5-hydroxytryptamine receptor 6): listed by MetaLinksDB; metabolite binding; score 965; metabolite activation
- HTR7 (5-hydroxytryptamine receptor 7): listed by MetaLinksDB; metabolite binding; score 993; metabolite inhibition; metabolite activation
- KISS1R (KiSS-1 receptor): listed by MetaLinksDB; metabolite binding; score 935; metabolite activation
- LPAR1 (Lysophosphatidic acid receptor 1): listed by MetaLinksDB; metabolite binding; score 935; metabolite activation
- LPAR2 (Lysophosphatidic acid receptor 2): listed by MetaLinksDB; metabolite binding; score 935; metabolite activation
- LPAR3 (Lysophosphatidic acid receptor 3): listed by MetaLinksDB; metabolite binding; score 935; metabolite activation
- LTB4R (Leukotriene B4 receptor 1): listed by MetaLinksDB; metabolite binding; score 949; metabolite activation
- LTB4R2 (Leukotriene B4 receptor 2): listed by MetaLinksDB; metabolite binding; score 944; metabolite activation
- MC1R (Melanocyte-stimulating hormone receptor): listed by MetaLinksDB; metabolite binding; score 935; metabolite activation
- MC2R (Adrenocorticotropic hormone receptor): listed by MetaLinksDB; metabolite binding; score 935; metabolite activation
- MC3R (Melanocortin receptor 3): listed by MetaLinksDB; metabolite binding; score 935; metabolite activation
- MC4R (Melanocortin receptor 4): listed by MetaLinksDB; metabolite binding; score 935; metabolite activation
- MC5R (Melanocortin receptor 5): listed by MetaLinksDB; metabolite binding; score 935; metabolite activation
- MCHR1 (Melanin-concentrating hormone receptor 1): listed by MetaLinksDB; metabolite binding; score 935; metabolite activation
- MCHR2 (Melanin-concentrating hormone receptor 2): listed by MetaLinksDB; metabolite binding; score 941; metabolite activation
- MLNR (Motilin receptor): listed by MetaLinksDB; metabolite binding; score 935; metabolite activation
- NMBR (Neuromedin-B receptor): listed by MetaLinksDB; metabolite binding; score 935; metabolite activation
- NMUR1 (Neuromedin-U receptor 1): listed by MetaLinksDB; metabolite binding; score 935; metabolite activation
- NMUR2 (Neuromedin-U receptor 2): listed by MetaLinksDB; metabolite binding; score 935; metabolite activation
- NPBWR2 (Neuropeptides B/W receptor type 2): listed by MetaLinksDB; metabolite binding; score 935; metabolite activation
- NPFFR1 (Neuropeptide FF receptor 1): listed by MetaLinksDB; metabolite binding; score 935; metabolite activation
- NPFFR2 (Neuropeptide FF receptor 2): listed by MetaLinksDB; metabolite binding; score 935; metabolite activation
- NPSR1 (Neuropeptide S receptor): listed by MetaLinksDB; metabolite binding; score 941; metabolite activation
- NPY1R (Neuropeptide Y receptor type 1): listed by MetaLinksDB; metabolite binding; score 935; metabolite activation
- NPY2R (Neuropeptide Y receptor type 2): listed by MetaLinksDB; metabolite binding; score 935; metabolite activation
- NPY4R (Neuropeptide Y receptor type 4): listed by MetaLinksDB; metabolite binding; score 935; metabolite activation
- NPY5R (Neuropeptide Y receptor type 5): listed by MetaLinksDB; metabolite binding; score 935; metabolite activation
- NTSR1 (Neurotensin receptor type 1): listed by MetaLinksDB; metabolite binding; score 935; metabolite activation
- NTSR2 (Neurotensin receptor type 2): listed by MetaLinksDB; metabolite binding; score 935; metabolite activation
- OPN1LW (Long-wave-sensitive opsin 1): listed by MetaLinksDB; metabolite binding; score 374; metabolite activation
- OPN1SW (Short-wave-sensitive opsin 1): listed by MetaLinksDB; metabolite binding; score 374; metabolite activation
- OPN3 (Opsin-3): listed by MetaLinksDB; metabolite binding; score 374; metabolite activation
- OPN4 (Melanopsin): listed by MetaLinksDB; metabolite binding; score 935; metabolite activation
- OPN5 (Opsin-5): listed by MetaLinksDB; metabolite binding; score 374; metabolite activation
- OPRD1 (Delta-type opioid receptor): listed by MetaLinksDB; metabolite binding; score 935; metabolite activation
- OPRK1 (Kappa-type opioid receptor): listed by MetaLinksDB; metabolite binding; score 954; metabolite activation
- OPRL1 (Nociceptin receptor): listed by MetaLinksDB; metabolite binding; score 935; metabolite activation
- OPRM1 (Mu-type opioid receptor): listed by MetaLinksDB; metabolite binding; score 949; metabolite activation
- OXTR (Oxytocin receptor): listed by MetaLinksDB; metabolite binding; score 935; metabolite activation
- PRLHR (Prolactin-releasing peptide receptor): listed by MetaLinksDB; metabolite binding; score 374; metabolite activation
- PROKR1 (Prokineticin receptor 1): listed by MetaLinksDB; metabolite binding; score 935; metabolite activation
- PROKR2 (Prokineticin receptor 2): listed by MetaLinksDB; metabolite binding; score 935; metabolite activation
- PTGDR (Prostaglandin D2 receptor): listed by MetaLinksDB; metabolite binding; score 940; metabolite activation
- PTGER1 (Prostaglandin E2 receptor EP1 subtype): listed by MetaLinksDB; metabolite binding; score 941; metabolite activation
- PTGER2 (Prostaglandin E2 receptor EP2 subtype): listed by MetaLinksDB; metabolite binding; score 935; metabolite activation
- PTGER3 (Prostaglandin E2 receptor EP3 subtype): listed by MetaLinksDB; metabolite binding; score 946; metabolite activation
- PTGER4 (Prostaglandin E2 receptor EP4 subtype): listed by MetaLinksDB; metabolite binding; score 942; metabolite activation
- PTGFR (Prostaglandin F2-alpha receptor): listed by MetaLinksDB; metabolite binding; score 935; metabolite activation
- PTGIR (Prostacyclin receptor): listed by MetaLinksDB; metabolite binding; score 943; metabolite activation
- QRFPR (Pyroglutamylated RF-amide peptide receptor): listed by MetaLinksDB; metabolite binding; score 935; metabolite activation
- RHO (Rhodopsin): listed by MetaLinksDB; metabolite binding; score 443; metabolite activation
- RXFP3 (Relaxin-3 receptor 1): listed by MetaLinksDB; metabolite binding; score 935; metabolite activation
- RXFP4 (Relaxin-3 receptor 2): listed by MetaLinksDB; metabolite binding; score 935; metabolite activation
- SLC22A2 (Solute carrier family 22 member 2): listed by MEBOCOST; metabolite transporter
- SLC22A3 (Solute carrier family 22 member 3): listed by MEBOCOST; metabolite transporter
- SLC22A5 (Organic cation/carnitine transporter 2): listed by MEBOCOST; metabolite transporter
- SSTR1 (Somatostatin receptor type 1): listed by MetaLinksDB; metabolite binding; score 935; metabolite activation
- SSTR2 (Somatostatin receptor type 2): listed by MetaLinksDB; metabolite binding; score 935; metabolite activation
- SSTR4 (Somatostatin receptor type 4): listed by MetaLinksDB; metabolite binding; score 935; metabolite activation
- SSTR5 (Somatostatin receptor type 5): listed by MetaLinksDB; metabolite binding; score 935; metabolite activation
- TAAR1 (Trace amine-associated receptor 1): listed by MetaLinksDB; metabolite binding; score 948; metabolite activation
- TAAR2 (Trace amine-associated receptor 2): listed by MetaLinksDB; metabolite binding; score 374; metabolite activation
- TAAR5 (Trace amine-associated receptor 5): listed by MetaLinksDB; metabolite binding; score 374; metabolite activation
- TAAR6 (Trace amine-associated receptor 6): listed by MetaLinksDB; metabolite binding; score 459; metabolite activation
- TAAR8 (Trace amine-associated receptor 8): listed by MetaLinksDB; metabolite binding; score 374; metabolite activation
- TBXA2R (Thromboxane A2 receptor): listed by MetaLinksDB; metabolite binding; score 972; metabolite activation
- TRHR (Thyrotropin-releasing hormone receptor): listed by MetaLinksDB; metabolite binding; score 935; metabolite activation
- UTS2R (Urotensin-2 receptor): listed by MetaLinksDB; metabolite binding; score 935; metabolite activation